Curated chemical-gene interactions, Comparative Toxicogenomics Database
Organism: Mus musculus

Effects on cell and tissue processes:
- the compound results in increased positive regulation of iron ion import across plasma membrane, in HEK293 Cells (PMID 27681840)

Compound: 8-bromoadenosine-3',5'-cyclic monophosphorothioate (MeSH C105593)
